DiGeorge Syndrome
Organism: Homo sapiens
Source: DisGeNet, disease

Members (15):
- ARVCF, COMT, CRKL, DGCR2, DGCR6, DGCR8, ESS2, FGF8, GP1BB, HIRA, JMJD1C, RREB1, SEC24C, TBX1, UFD1